# fumarate reductase (cytochrome)
EC 1.3.2.4
Class: Oxidoreductases > Acting on the CH-CH group of donors > With a cytochrome as acceptor
Systematic name: succinate:ferricytochrome-c oxidoreductase
Also called: fccA (gene name); fcc3 (gene name); flavocytochrome c3

## Reaction
- succinate + 2 ferricytochrome c = fumarate + 2 ferrocytochrome c

## Reactions in KEGG
- Succinate + 2 Ferricytochrome c <=> Fumarate + 2 Ferrocytochrome c (R13137)

## Substrates
- succinate; ferricytochrome c

## Products
- fumarate; ferrocytochrome c

## Pathways
- Citrate cycle (TCA cycle) (map00020)
- Pyruvate metabolism (map00620)
- Butanoate metabolism (map00650)
- Carbon fixation pathways in prokaryotes (map00720)
- Metabolic pathways (map01100)
- Biosynthesis of secondary metabolites (map01110)
- Microbial metabolism in diverse environments (map01120)

## Comment
- Contains a non-covalently bound FAD cofactor and four heme c groups. The enzyme, characterized from the bacterium Shewanella frigidimarina, is a soluble periplasmic protein that functions as a terminal electron acceptor during anaerobic growth. The direct electron donor is the membrane-bound tetraheme c-type cytochrome CymA (EC 7.1.1.8, quinol---cytochrome-c reductase), which receives the electrons from the membrane quinol pool.

## Orthologs
- fumarate reductase (cytochrome) (fccA, fcc3, K26318)

## History
- EC 1.3.2.4 created 2022

## References
- Pealing SL et al. Sequence of the gene encoding flavocytochrome c from Shewanella putrefaciens: a tetraheme flavoenzyme that is a soluble fumarate reductase related to the membrane-bound enzymes from other bacteria. Biochemistry 31:12132-40 (1992) PMID:1333793
- Pealing SL et al. Spectroscopic and kinetic studies of the tetraheme flavocytochrome c from Shewanella putrefaciens NCIMB400. Biochemistry 34:6153-8 (1995) PMID:7742319
- Gordon EHJ et al. Physiological function and regulation of flavocytochrome c3, the soluble fumarate reductase from Shewanella putrefaciens NCIMB 400. Microbiology (Reading) 144 ( Pt 4):937-945 (1998) PMID:9579067
- Doherty MK et al. Identification of the active site acid/base catalyst in a bacterial fumarate reductase: a kinetic and crystallographic study. Biochemistry 39:10695-701 (2000) PMID:10978153
- Reid GA et al. Catalysis in fumarate reductase. Biochim Biophys Acta 1459:310-5 (2000) PMID:11004445
- Schwalb C et al. The membrane-bound tetrahaem c-type cytochrome CymA interacts directly with the soluble fumarate reductase in Shewanella. Biochem Soc Trans 30:658-62 (2002) PMID:12196158
